periplasmic disulfide bond formation (MetaCyc pathway; reactions matched in BKMS-react)

1. [reduced DsbB protein] + electron-transfer quinone = [oxidized DsbB protein] + electron-transfer quinol
   enzyme: no enzyme assigned
   note: natural substrates, generic, protein
   ids: MetaCyc RXN-20056
2. [oxidized DsbA protein] + two reduced cysteine residues in a protein = [reduced DsbA protein] + intra-protein disulfide
   enzyme: protein dithiol oxidoreductase (disulfide-forming) (EC 1.8.4.15)
   note: natural substrates, generic, protein
   ids: MetaCyc RXN0-7310
3. [reduced DsbA protein] + [oxidized DsbB protein] = [oxidized DsbA protein] + [reduced DsbB protein]
   enzyme: no enzyme assigned
   note: natural substrates, generic, protein
   ids: MetaCyc RXN-20000
Gene names in square brackets are Swiss-Prot proteins with that EC number.